Proteins that act on one lipid class (a kind of 2-acylglycero-3-phospho-L-serine), from SwissLipids.
SMILES: [NH3+][C@@H](COP([O-])(=O)OC[C@@H](CO)OC([*])=O)C([O-])=O

Proteins acting on it or on its members in Homo sapiens (Human): ENPP2 (Autotaxin)

This is 2-acyl-sn-glycero-3-phospho-L-serine.